2-chloro-4-fluoromuconate (cpd22863) in ModelSEED biochemistry

formula C6H2ClFO4, charge -2, mass 194.0; SMILES O=C([O-])/C=C(F)\C=C(\Cl)C(=O)[O-]; InChIKey LIBQKSZWDVZWAH-DXLKSGPOSA-L

MetaCyc CPD-10880

Formed in:
- O2 + 3-chloro-5-fluorocatechol => 2 H+ + 2-chloro-4-fluoromuconate (rxn20868)
Consumed in:
- H+ + 2-chloro-4-fluoromuconate => 2-chloro-4-fluoromuconolactone (rxn20871)